Pathway: fatty acid biosynthesis
Organism: Shewanella sp. (strain MR-7)

Class: Lipid metabolism

Member: 3-hydroxydecanoyl-[acyl-carrier-protein] dehydratase, gene fabA (Shewmr7_1612), UniProt Q0HW95, EC 4.2.1.59, 5.3.3.14
  a (3R)-hydroxyacyl-[ACP] = a (2E)-enoyl-[ACP] + H2O [RHEA:13097]
  (3R)-hydroxydecanoyl-[ACP] = (2E)-decenoyl-[ACP] + H2O [RHEA:41860]
  (2E)-decenoyl-[ACP] = (3Z)-decenoyl-[ACP] [RHEA:23568]
  Location: Cytoplasm
  Evidence for the pathway: by sequence model
